# Elaiophylin
KEGG compound C15844

Properties:
  Formula: C54H88O18
  Exact mass: 1024.5971
  Mol weight: 1025.26
  Type: PK
  Organism: Streptomyces sp.DSM4137
  Gene: 0-2 Ela1; 3 Ela2; 4 Ela3; 5-6 Ela4; 7 Ela5

Cross-references:
  PubChem: 47205164
  KNApSAcK: C00018682
  PDB-CCD: ELO[PDBj]
  NIKKAJI: J443.316E
